Relations of Homo sapiens DOC2B in PhosphoSitePlus, through Pathway Commons

DOC2B has its phosphorylation controlled by PRKCI [PMID 30369065].